L-serine biosynthesis in Herpetosiphon aurantiacus (strain ATCC 23779 / DSM 785 / 114-95)

Class: Amino-acid biosynthesis

Sub-pathway: L-serine from 3-phospho-D-glycerate
Step 2 of 3: Phosphoserine aminotransferase, gene serC (Haur_1719), UniProt A9B6Q3, EC 2.6.1.52
  O-phospho-L-serine + 2-oxoglutarate = 3-phosphooxypyruvate + L-glutamate [RHEA:14329]
  4-(phosphooxy)-L-threonine + 2-oxoglutarate = (R)-3-hydroxy-2-oxo-4-phosphooxybutanoate + L-glutamate [RHEA:16573]
  Cofactors: pyridoxal 5'-phosphate
  Location: Cytoplasm
  Evidence for the pathway: by sequence model
